type IV secretion system protein VirD4
KEGG ortholog K03205
Symbol: virD4, lvhD4
EC: 7.4.2.8

Pathways
- Bacterial secretion system (map03070)

Functional classification
- KEGG Orthology (KO) > Brite Hierarchies > Protein families: signaling and cellular processes > Secretion system
- Enzymes > 7. Translocases > 7.4  Catalysing the translocation of amino acids and peptides > 7.4.2  Linked to the hydrolysis of a nucleoside triphosphate > 7.4.2.8  protein-secreting ATPase
- Secretion system > Type IV secretion system > Conjugal DNA-protein transfer (VirB/D) protein

Cross-references
- COG: COG3451
- GO: 0008564
- TC: 3.A.7

References
- Yanofsky MF et al. The virD operon of Agrobacterium tumefaciens encodes a site-specific endonuclease. Cell 47:471-7 (1986) PMID:3021341
